Pathway: protein lipoylation via endogenous pathway
Organism: Burkholderia ambifaria (strain ATCC BAA-244 / DSM 16087 / CCUG 44356 / LMG 19182 / AMMD) (Burkholderia cepacia (strain AMMD))

Class: Protein modification

Sub-pathway: protein N(6)-(lipoyl)lysine from octanoyl-[acyl-carrier-protein]
Step 1 of 2: Octanoyltransferase, gene lipB (Bamb_2938), UniProt Q0BBH9, EC 2.3.1.181
  octanoyl-[ACP] + L-lysyl-[protein] = N(6)-octanoyl-L-lysyl-[protein] + holo-[ACP] + H(+) [RHEA:17665]
  Location: Cytoplasm
  Function: Catalyzes the transfer of endogenously produced octanoic acid from octanoyl-acyl-carrier-protein onto the lipoyl domains of lipoate-dependent enzymes. Lipoyl-ACP can also act as a substrate although octanoyl-ACP is likely to be the physiological substrate.
  Evidence for the pathway: by sequence model
